Organism: Bacillus pumilus (strain SAFR-032)

Member: 8-amino-7-oxononanoate synthase, gene BPUM_1604, UniProt A8FDG9, EC 2.3.1.47
  6-carboxyhexanoyl-[ACP] + L-alanine + H(+) = (8S)-8-amino-7-oxononanoate + holo-[ACP] + CO2 [RHEA:42288]
  Cofactors: pyridoxal 5'-phosphate
  Function: Catalyzes the decarboxylative condensation of pimeloyl-[acyl-carrier protein] and L-alanine to produce 8-amino-7-oxononanoate (AON), [acyl-carrier protein], and carbon dioxide.

Sub-pathway: biotin from 7,8-diaminononanoate
Step 2 of 2: Biotin synthase, gene bioB (BPUM_2779), UniProt A8FGR8, EC 2.8.1.6
  (4R,5S)-dethiobiotin + (sulfur carrier)-SH + 2 reduced [2Fe-2S]-[ferredoxin] + 2 S-adenosyl-L-methionine = (sulfur carrier)-H + biotin + 2 5'-deoxyadenosine + 2 L-methionine + 2 oxidized [2Fe-2S]-[ferredoxin] [RHEA:22060]
  Cofactors: [4Fe-4S] cluster, [2Fe-2S] cluster
  Evidence for the pathway: by sequence model

Pathway: biotin biosynthesis (cofactor biosynthesis) in Bacillus pumilus (strain SAFR-032).
